4beta-carboxycyclolaudenol (cpd45817) in ModelSEED biochemistry

formula C31H49O3, charge -1, mass 469.726; SMILES C=C(C)[C@@H](C)CC[C@@H](C)[C@H]1CC[C@@]2(C)[C@@H]3CC[C@H]4[C@@](C)(C(=O)[O-])[C@@H](O)CC[C@@]45C[C@@]35CC[C@]12C; InChIKey SWQMIWNGQFKYLI-VDVMQYDQSA-M

Synonyms: (24S)-4beta-carboxy-24-methylcycloarta-25-en-3-beta-ol

MetaCyc CPD-22098

Formed in:
- 3 O2 + 5 H+ + 6 FERROCYTOCHROME-B5 + cyclolaudenol <=> 4 H2O + 6 FERRICYTOCHROME-B5 + 4beta-carboxycyclolaudenol (rxn57236)
Consumed in:
- H+ + 4beta-carboxycyclolaudenol <=> CO2 + 4alpha, 14alpha-dimethyl ergosta-8,25(27)-dienol (rxn60653)